CA1P biosynthesis

Organism: Arabidopsis thaliana
Source: AraCyc 15.0

Reaction steps:
1. fructose 1,6-bisphosphate => hamamelose-2^1,5-bisphosphate (RXNQT-4146)
   no enzyme is linked to this step in the database
2. hamamelose-2^1,5-bisphosphate + 2 H2O => hamamelose + 2 phosphate (RXNQT-4147)
   no enzyme is linked to this step in the database
3. hamamelose => 2-carboxy-D-arabinitol (RXNQT-4148)
   no enzyme is linked to this step in the database
4. H2O + 2-carboxy-D-arabinitol 1-phosphate => phosphate + 2-carboxy-D-arabinitol (EC 3.1.3.63; 2-CARBOXY-D-ARABINITOL-1-PHOSPHATASE-RXN)
   enzyme: 2-carboxy-D-arabinitol-1-phosphatase, encoded by AT5G22620.1; evidence: computational

Genes (1): AT5G22620

Identifier: PWYQT-4433
Synonyms: 2-carboxy-D-arabinitol 1-phosphate biosynthesis
Pathway class: Sugar Derivative Biosynthesis
Evidence: experimental
References: PMID 16668153, 16669073, 11917127, 16593807, 2764899

Summary:
General Information:

2-carboxy-D-arabinitol 1-phosphate (CA1P) limits photosynthetic CO2 assimilation at low light because it is a potent, naturally occurring inhibitor of Rubisco (ribulose-1,5-bisphosphate carboxylase/oxygenase; see Calvin-Benson-Bassham cycle). Indeed, Rubisco is only active when an essential lysine residue within the large subunit is carbamylated with CO2 followed by coordination of Mg2+ to form a ternary complex at the catalytic site [PMID 11848907]. CA1P is a naturally occurring analogue of the transition-state of the carboxylase reaction. Its tight binding to the active site of carbamylated Rubisco inhibits the enzyme's catalytic activity [PMID 16593807]. CA1P is important in the diurnal regulation of photosynthesis, particularly during periods of low irradiance or darkness. On transition from dark to light, Rubisco activase promotes the release of CA1P from the catalytic site of Rubisco, and free CA1P is rendered noninhibitory by the action of a light-activated CA1P-phosphatase. CA1P has been shown to be synthesized in a variety of plant species including Arabidopsis thaliana [PMID 16668153] but its biosynthetic pathway has only been determined by radiotracer experiments [PMID 16669073, 11917127] and no enzymes of this biosynthetic process have been characterized.
